# The Glycosylphosphatidylinositol-anchored Protein (GPI-AP) Family (TC 9.A.71)

Transporter Classification Database family. Class 9: Incompletely Characterized Transport Systems; subclass 9.A: Recognized transporters of unknown biochemical mechanism. 1 transport systems.

9.A.71.1.1  Glycosylphosphatidylinositol-anchored protein (GPI-AP) of 158 aas. Plays a role in the apoptotic pathway by mediating reversible phosphatidyl serine export (Smrz et al. 2007). May have N- and C-terminal TMSs.
Example: GPI-AP of Homo sapiens
Substrates: phosphatidyl-L-serine
Protein: GML (Q99445) - Glycosyl-phosphatidylinositol-anchored molecule-like protein - Homo sapiens (Human) - Cell membrane / Lipid-anchor